Pathway: pentose phosphate pathway
Organism: Parafrankia sp. (strain EAN1pec)

Class: Carbohydrate degradation

Sub-pathway: D-glyceraldehyde 3-phosphate and beta-D-fructose 6-phosphate from D-ribose 5-phosphate and D-xylulose 5-phosphate (non-oxidative stage)
Step 2 of 3: Transaldolase, gene tal (Franean1_2074), UniProt A8KYS5, EC 2.2.1.2
  D-sedoheptulose 7-phosphate + D-glyceraldehyde 3-phosphate = D-erythrose 4-phosphate + beta-D-fructose 6-phosphate [RHEA:17053]
  Location: Cytoplasm
  Evidence for the pathway: by sequence model
